Candidate Homo sapiens genes, from OCR of the figure and alias matching: TLR4, MYD88, TLR3, TLR9, IRF7, IRF3

Caption: Signaling pathway of IFIT family genes. Toll-like receptors (TLRs) and RIG-like receptors (RLRs) are pattern recognition receptors (PRRs) families that recognize pathogen-associated molecular patterns (PAMPs) that trigger signaling. TLR3 and RIG-I sense dsRNA, while TLR4 senses LPS, TLR7/8 senses ssRNA and TLR9 senses CpG DNA. Adapter proteins MYD88, TRIF and ISP-1 are used by the receptor complex that activate IRF3 and IRF7 by phosphorylaton, which then bind the DNA to stimulate IFN expression. Secreted IFN binds the receptor IFNAR at the cell surface, followed by activation of STAT1 and STAT2. The phosphorylated STAT1, STAT2, and IRF9 form the ISGF3 complex, which is translocated into the nucleus, binds with the ISRE elements in the promoter of IFIT family genes, and thus stimulates IFIT family genes expression.
Paper: Interferon Induced IFIT Family Genes in Host Antiviral Defense. Xiang Zhou, et al. Int J Biol Sci. 2013;9(2):200-208. PMC3584916, Figure 3
Pathway figure: Signaling pathway of IFIT family genes
